Pathway: SARS-CoV STRESS GRANULES
Organism: Homo sapiens
SIGNOR pathway: SIGNOR-SCSGView

Viral genes expression is impeded by activation of cellular stress responses like global inhibition of protein translation and formation of stress granules (SGs). Stress granules are large macromolecular aggregates that contain translation initiation complexes and mRNAs. Their formation lead to translational repression, and stress granules actively signal to maintain translational block, activates innate immunity response, and repress apoptosis. Ras-GTPase-activating protein SH3 domain-binding protein 1/2 (G3BP1, G3BP2) initiate the assembly of SGs by forming homo-multimer and hetero-multimer with each other. La-related protein 4B (LARP4B) is another cytosolic protein that accumulates in stress granules. Under physiological conditions, LARP4B interacts with the cytosolic poly(A) binding protein 1 (PABPC1) and the receptor for activated C Kinase (RACK1), a component of the 40S ribosomal subunit and activates translation. So, its recruitment in SGs and sequestration of a large number of cellular mRNAs directly contribute to the general translation inhibition.

Causal relations, from stimulus to outcome:
1. 4E2RCat (chemical) down-regulates the activity of EIF4E by chemical inhibition.
  Evidence (PMID 21507972; Homo sapiens, epithelial cell): Characterization of 4E2RCat, an inhibitor of eIF4E-eIF4G interaction. Herein we describe a molecule from this screen that prevents the interaction between eIF4E (the cap-binding protein) and eIF4G (a large scaffolding protein), inhibiting cap-dependent translation. This inhibitor significantly decreased human coronavirus 229E (HCoV-229E) replication, reducing the percentage of infected cells and intra- and extracellular infectious virus titers.
2. Host translation inhibitor nsp1 (Replicase polyprotein 1ab, Severe acute respiratory syndrome-related coronavirus) down-regulates the activity of IRF3 (indirect).
  Evidence (PMID 17715225; Homo sapiens): SARS-CoV nsp1 inhibits virus-dependent activation of IRF3 and IRF7.
3. Papain-like proteinase (Replicase polyprotein 1ab, Severe acute respiratory syndrome-related coronavirus) down-regulates the activity of IRF3 by binding.
  Evidence (PMID 17761676; Homo sapiens): PLpro interacts with IRF-3, and inhibits the phosphorylation and nuclear translocation of IRF-3, thereby disrupting the activation of type I IFN responses through either Toll-like receptor 3 or retinoic acid inducible gene I/melanoma differentiation-associated gene 5 pathways.
4. Papain-like proteinase (Replicase polyprotein 1ab, Severe acute respiratory syndrome-related coronavirus) down-regulates the activity of IRF3 by deubiquitination.
  Evidence (PMID 25481026; Homo sapiens): Here we show that PLpro also inhibits IRF3 activation at a step after phosphorylation and that this inhibition is dependent on the de-ubiquitination (DUB) activity of PLpro. We found that PLpro is able to block the type I IFN induction of a constitutively active IRF3, but does not inhibit IRF3 dimerization, nuclear localization or DNA binding. However, inhibition of PLpro's DUB activity by mutagenesis blocked the IRF3 inhibition activity of PLpro, suggesting a role for IRF3 ubiquitination in induction of a type I IFN innate immune response.
5. Uridylate-specific endoribonuclease (Replicase polyprotein 1ab, Severe acute respiratory syndrome-related coronavirus) down-regulates the activity of EIF2AK2 (indirect).
  Evidence (PMID 28158275; Homo sapiens): Here we show that the coronavirus endonuclease (EndoU) activity is key to prevent early induction of double-stranded RNA (dsRNA) host cell responses. Replication of EndoU-deficient coronaviruses is greatly attenuated in vivo and severely restricted in primary cells even during the early phase of the infection. Collectively our results demonstrate that the coronavirus EndoU efficiently prevents simultaneous activation of host cell dsRNA sensors, such as Mda5, OAS and PKR. It is thus tempting to propose that viral dsRNA represents the natural substrate of the coronavirus EndoU. However, it remains to be determined which kind of viral dsRNA is cleaved by the EndoU or triggers Mda5, OAS, and PKR activation.
6. M (Membrane protein, Severe acute respiratory syndrome coronavirus 2) down-regulates the activity of MAVS by binding.
  Evidence (PMID 33110251; Homo sapiens, HEK-293 cell): Here, we identified SARS-CoV-2 membrane glycoprotein M as a negative regulator of the innate immune response. We found that the M protein interacted with the central adaptor protein MAVS in the innate immune response pathways. This interaction impaired MAVS aggregation and its recruitment of downstream TRAF3, TBK1, and IRF3, leading to attenuation of the innate antiviral response. Our findings reveal a mechanism by which SARS-CoV-2 evades the innate immune response and suggest that the M protein of SARS-CoV-2 is a potential target for the development of SARS-CoV-2 interventions.
7. 6 (ORF6 protein, Severe acute respiratory syndrome coronavirus 2) down-regulates the activity of DDX58 (indirect).
  Evidence (PMID 32529952; Homo sapiens): Orf6 of both SARS-CoV and SARS-CoV-2 were able to inhibit type I (IFNα2 and IFNβ) and type III (IFNλ1 and IFNλ2/3) interferons secretion into cell culture supernatant upon Sendai virus infection (Figure 2(I–L)).Interferon beta luciferase assay showed that orf6 of both viruses were able to effectively inhibit RIG-I induced interferon production (Figure 2(B)). These altogether supported the notion that SARS-CoV-2 is a potent interferon antagonist.
8. N (Nucleoprotein, Severe acute respiratory syndrome coronavirus 2) down-regulates the activity of G3BP1 by binding.
  Evidence (PMID 32353859; Homo sapiens): N targets stress granule protein G3BP1, an essential antiviral protein which is known to induce innate immune response through multiple mechanisms
9. Host translation inhibitor nsp1 (Replicase polyprotein 1ab, Severe acute respiratory syndrome coronavirus 2) up-regulates Apoptosis (phenotype) (indirect).
  Evidence (PMID 33188728; Homo sapiens, NCI-H1299 cell): We present here data demonstrating that among all viral proteins, Nsp1 causes the most severe viability reduction in the cells of human lung origin. We found that introduction of Nsp1, but not other viral proteins, induced apoptosis in H1299 cells
10. Host translation inhibitor nsp1 (Replicase polyprotein 1ab, Severe acute respiratory syndrome coronavirus 2) down-regulates the activity of 40S cytosolic small ribosomal subunit (complex) by binding.
  Evidence (PMID 33188728; Homo sapiens, NCI-H1299 cell): Our structure of the SARS-CoV-2 Nsp1 protein bound to the 40S ribosomal subunit establishes a mechanistic basis of the cellular effects of Nsp1, revealing a multifaceted mechanism of inhibition of the host protein synthesis at the initiation stage by the virusThis shows that Nsp1 not only plugs the mRNA entry channel but also keeps the 40S subunit in a conformation that is incompatible with mRNA loading.
11. N (Nucleoprotein, Severe acute respiratory syndrome-related coronavirus) up-regulates Apoptosis (phenotype) (indirect).
  Evidence (PMID 15294014; Chlorocebus aethiops, COS-1 cell): In the present paper, we show that SARS-CoV N is capable of inducing apoptosis of COS-1 monkey kidney cells in the absence of growth factors by down-regulating ERK (extracellular-signal-regulated kinase), up-regulating JNK (c-Jun N-terminal kinase) and p38 MAPK (mitogen-activated protein kinase) pathways, and affecting their downstream effectors.
  Evidence (PMID 17453707; Chlorocebus aethiops, COS-1 cell): SARS-CoV Nucleocapsid Protein Induced Apoptosis of COS-1 Mediated by the Mitochondrial Pathway
  Evidence (PMID 16845612; Homo sapiens, lung fibroblast cell line): Co-transfection of M and N enhances the induction of apoptosis by M or N alone, which also suggests that the structural proteins of SARS-CoV may play an important role not only in the process of invasion but also in the pathogenetic process in cells.
12. N (Nucleoprotein, Severe acute respiratory syndrome-related coronavirus) down-regulates the activity of IRF3 (indirect).
  Evidence (PMID 17108024; Homo sapiens): The data presented here indicate that N protein inhibits interferon production, while ORF 3b and ORF 6 proteins are able to inhibit both interferon production and interferon signaling. IRF-3 activation is inhibited in cells that express ORF 3b, ORF 6, or N protein, and NF-κB is inhibited in cells expressing N protein.ORF 3b, ORF 6, and N proteins all effectively inhibit phosphorylation of IRF-3.SARS-CoV ORF 3b, ORF 6, and N proteins all inhibit activation of IRF-3 by phosphorylation and binding of IRF-3 to a promoter with IRF-3 binding sites.
13. N (Nucleoprotein, Severe acute respiratory syndrome-related coronavirus) down-regulates the activity of NfKb-p65/p50 (complex) (indirect).
  Evidence (PMID 17108024; Homo sapiens): The data presented here indicate that N protein inhibits interferon production, while ORF 3b and ORF 6 proteins are able to inhibit both interferon production and interferon signaling. IRF-3 activation is inhibited in cells that express ORF 3b, ORF 6, or N protein, and NF-κB is inhibited in cells expressing N protein.
14. 3b (ORF3b protein, Severe acute respiratory syndrome-related coronavirus) up-regulates the activity of Apoptosis (phenotype) (indirect).
  Evidence (PMID 16965829; Chlorocebus aethiops): Over-expression of severe acute respiratory syndrome coronavirus 3b protein induces both apoptosis and necrosis in Vero E6 cells
15. 3b (ORF3b protein, Severe acute respiratory syndrome-related coronavirus) down-regulates the activity of IRF3 (indirect).
  Evidence (PMID 17108024; Homo sapiens): The data presented here indicate that N protein inhibits interferon production, while ORF 3b and ORF 6 proteins are able to inhibit both interferon production and interferon signaling. IRF-3 activation is inhibited in cells that express ORF 3b, ORF 6, or N protein, and NF-κB is inhibited in cells expressing N protein.ORF 3b, ORF 6, and N proteins all effectively inhibit phosphorylation of IRF-3.SARS-CoV ORF 3b, ORF 6, and N proteins all inhibit activation of IRF-3 by phosphorylation and binding of IRF-3 to a promoter with IRF-3 binding sites.
16. 6 (ORF6 protein, Severe acute respiratory syndrome-related coronavirus) up-regulates Apoptosis (phenotype) (indirect).
  Evidence (PMID 18708124; Chlorocebus aethiops): A SARS-CoV protein, ORF-6, induces caspase-3 mediated, ER stress and JNK-dependent apoptosis
17. 6 (ORF6 protein, Severe acute respiratory syndrome-related coronavirus) down-regulates the activity of DDX58 (indirect).
  Evidence (PMID 32529952; Homo sapiens): Orf6 of both SARS-CoV and SARS-CoV-2 were able to inhibit type I (IFNα2 and IFNβ) and type III (IFNλ1 and IFNλ2/3) interferons secretion into cell culture supernatant upon Sendai virus infection (Figure 2(I–L)).Interferon beta luciferase assay showed that orf6 of both viruses were able to effectively inhibit RIG-I induced interferon production (Figure 2(B)). These altogether supported the notion that SARS-CoV-2 is a potent interferon antagonist.
18. 6 (ORF6 protein, Severe acute respiratory syndrome-related coronavirus) down-regulates the activity of IRF3 (indirect).
  Evidence (PMID 17108024; Homo sapiens): The data presented here indicate that N protein inhibits interferon production, while ORF 3b and ORF 6 proteins are able to inhibit both interferon production and interferon signaling. IRF-3 activation is inhibited in cells that express ORF 3b, ORF 6, or N protein, and NF-κB is inhibited in cells expressing N protein.ORF 3b, ORF 6, and N proteins all effectively inhibit phosphorylation of IRF-3.SARS-CoV ORF 3b, ORF 6, and N proteins all inhibit activation of IRF-3 by phosphorylation and binding of IRF-3 to a promoter with IRF-3 binding sites.
19. 9b (ORF9b protein, Severe acute respiratory syndrome-related coronavirus) destabilizes MAVS (indirect).
  Evidence (PMID 25135833; Homo sapiens): SARS-coronavirus Open Reading frame-9b Suppresses Innate Immunity by Targeting Mitochondria and the MAVS/TRAF3/TRAF6 Signalosome. Acting on mitochondria, ORF-9b targets the mitochondrial-associated adaptor molecule MAVS signalosome by usurping PCBP2 and the HECT domain E3 ligase AIP4 to trigger the degradation of MAVS, TRAF3, and TRAF 6.
20. RACK1 (Small ribosomal subunit protein RACK1) up-regulates the activity of LARP4B by binding.
  Evidence (PMID 20573744; Homo sapiens, T-REx 293 cell): Here we show that LARP4B is a cytoplasmic protein that co-sediments with polysomes and accumulates upon stress induction in stress granules. Biochemical studies further show that the protein interacts with two key factors of the translational machinery, namely, the cytoplasmic poly(A) binding protein (PABPC1) and the receptor for activated C Kinase (RACK1). The biochemical and functional data of LARP4B presented in this study suggest a possible mode of action of LARP4B in translation. Assuming that LARP4B interacts with mRNA-associated PABPC1 and RACK1 simultaneously, it may form a bridge between the 3′ end of mRNAs and the initiating ribosome. This process would lead to mRNA circularization, possibly in an analogous way as it has been described for PABPC1 and eIF4G, the scaffold protein of the cap-binding complex.
21. RACK1 up-regulates the activity of PPP2CA by binding.
  Evidence (PMID 24726876; Homo sapiens): RACK1 Mediates the Formation of the IRF3-RACK1-PP2A Complex and Promotes the Dephosphorylation of IRF3.Here we report that IRF3 is deactivated via dephosphorylation mediated by the serine and threonine phosphatase PP2A and its adaptor protein RACK1. The PP2A-RACK1 complex negatively regulated the IRF3 pathway after LPS or poly(I:C) stimulation or Sendai virus (SeV) infection.
22. CSNK2A1 (Casein kinase II subunit alpha) down-regulates the activity of G3BP1 by phosphorylation at Ser149 (VTEPQEEsEEEVEEP).
  Evidence (PMID 27920254; Homo sapiens, U2-OS cell): We also show that casein kinase 2 phosphorylates G3BP1 at serine 149 in vitro and in cells. These data support a role for casein kinase 2 in regulation of protein synthesis by downregulating stress granule formation through G3BP1.CK2 regulates SG disassembly during stress recovery.G3BP1 is among the strongest SG nucleating proteins, and previous work indicated that G3BP1 phosphorylation at S149 restricts stress granule assembly by partly inhibiting G3BP1 oligomerization
23. CSNK2A1 down-regulates EIF4EBP1 by phosphorylation at Ser112 (KRAGGEEsQFEMDI).
  Evidence (PMID 12588975; Homo sapiens): Phosphorylation at s112 directly affects binding of 4e-bp1 to eif4e without influencing phosphorylation of other sites.
24. CSNK2A1 down-regulates NFKBIA by phosphorylation at Ser293 (EESYDTEsEFTEFTE), Ser288 (PESEDEEsYDTESEF), Thr291 (EDEESYDtESEFTEF), Ser283 (NLQMLPEsEDEESYD).
  Evidence (PMID 8622692; Homo sapiens, T-lymphocyte): Casein kinase ii phosphorylates i kappa b alpha at s-283, s-289, s-293, and t-291 and is required for its degradation.
25. CSNK2A1 destabilizes NFKBIA by phosphorylation at Ser36 (RHDSGLDsMKDEEYE), Ser32 (LLDDRHDsGLDSMKD).
  Evidence (PMID 10398585): Serine 32 and serine 36 of IkappaBalpha are directly phosphorylated by protein kinase CKII in vitro Phosphorylation of IkappaBalpha at serine 32 (S32) and serine 36 (S36) is necessary for this stimuli-induced degradation
26. CSNK2A1 down-regulates DDX58 by phosphorylation at Thr770 (DSILRLQtWDEAVFR), Ser855 (PKPKQFSsFEKRAKI), Ser854 (HPKPKQFsSFEKRAK).
  Evidence (PMID 21068236; Homo sapiens): Threonine at amino acid (aa) 770 and serine at aa 854 to 855 of rig-i are phosphorylated by casein kinase ii (ck2) in the resting state of the cell and dephosphorylated when cells are infected by rna virus. Mutation at aa position 770 or 854 to 855 of rig-i renders it constitutively active
  Evidence (PMID 21068236; Homo sapiens): Phosphorylation of rig-i by casein kinase ii inhibits its antiviral response. Threonine at amino acid (aa) 770 and serine at aa 854 to 855 of rig-i are phosphorylated by casein kinase ii (ck2)
27. 8a (ORF8a protein, Severe acute respiratory syndrome-related coronavirus) down-regulates the activity of IRF3 by binding.
  Evidence (PMID 29294448; Homo sapiens): Accessory proteins 8b and 8ab of severe acute respiratory syndrome coronavirus suppress the interferon signaling pathway by mediating ubiquitin-dependent rapid degradation of interferon regulatory factor 3.We also found that proteins 8b and 8ab could physically interact with IRF3. Overexpression of 8b and 8ab resulted in the reduction of poly (I:C)-induced IRF3 dimerization and inhibition of the IFN-β signaling pathway.
28. 8a (ORF8a protein, Severe acute respiratory syndrome-related coronavirus) up-regulates Apoptosis (phenotype) (indirect).
  Evidence (PMID 17597455; Homo sapiens, HuH-7 cell): Open Reading Frame 8a of the Human Severe Acute Respiratory Syndrome Coronavirus Not Only Promotes Viral Replication but Also Induces Apoptosis
29. 8b (ORF8b protein, Severe acute respiratory syndrome-related coronavirus) down-regulates the activity of IRF3 by binding.
  Evidence (PMID 29294448; Homo sapiens): Accessory proteins 8b and 8ab of severe acute respiratory syndrome coronavirus suppress the interferon signaling pathway by mediating ubiquitin-dependent rapid degradation of interferon regulatory factor 3.We also found that proteins 8b and 8ab could physically interact with IRF3. This counteracting effect was partially mediated by protein 8b/8ab-induced degradation of IRF3 in a ubiquitin-proteasome-dependent manner. Taken together, we propose that SARS-CoV may exploit the unique functions of proteins 8b and 8ab as novel mechanisms to overcome the effect of IFN response during virus infection..
30. Viral_dsRNA (stimulus) up-regulates the activity of G3BP1 by binding.
  Evidence (PMID 30804210): The RGG domain of G3BP1 could mediate the direct binding of HCV-dsRNA and poly(IC)
31. Viral_dsRNA (stimulus) up-regulates DDX58.
  Evidence (PMID 19052324; Homo sapiens): Initially, RIG-I and MDA5 sense dsRNA in the cytoplasm, produced as a by-product of RNA virus replication.Once one or both of these sensors are activated, they interact with a mitochondrial membrane protein called MAVS (mitochondrial antiviral) (also called IPS1, Cardif, and VISA). They signal to the mitochondrial membrane protein MAVS, which in turn activates the kinases TBK1 and IKKɛ.
32. Viral_dsRNA (stimulus) up-regulates EIF2AK2 (indirect).
  Evidence (PMID 31226023; Homo sapiens): PKR is an interferon-stimulated gene (ISG) activated by binding of double-stranded RNA (dsRNA), a common intermediate during the replication of DNA and RNA viruses.
33. DDX58 (Antiviral innate immune response receptor RIG-I) up-regulates the activity of MAVS by binding.
  Evidence (PMID 19052324; Homo sapiens): Initially, RIG-I and MDA5 sense dsRNA in the cytoplasm, produced as a by-product of RNA virus replication.Once one or both of these sensors are activated, they interact with a mitochondrial membrane protein called MAVS (mitochondrial antiviral) (also called IPS1, Cardif, and VISA). They signal to the mitochondrial membrane protein MAVS, which in turn activates the kinases TBK1 and IKKɛ.
34. EIF4E (Eukaryotic translation initiation factor 4E) up-regulates Protein_synthesis (phenotype) (indirect).
  Evidence (PMID 15094766; Homo sapiens): A key player in the regulation of translation is the mRNA 5' cap-binding protein eIF4E, which is the rate-limiting member of the eIF4F complex
35. EIF2AK2 (Interferon-induced, double-stranded RNA-activated protein kinase) up-regulates EIF2AK2 by phosphorylation at Thr90 (SPLLLTTtNSSEGLS), Thr258 (DMKETKYtVDKRFGM), Ser83 (NKEKKAVsPLLLTTT), Thr89 (VSPLLLTtTNSSEGL), Thr88 (AVSPLLLtTTNSSEG), Ser242 (NQRKAKRsLAPRFDL), Thr255 (DLPDMKEtKYTVDKR).
  Evidence (PMID 11152499; Homo sapiens): Taken together, these results show that pkr is autophosphorylated on serine 83 and threonines 88, 89, and 90, that this autophosphorylation may enhance kinase activation, and that the inhibition of pkr by hcv e2 is not solely due to duplication of and competition with these autophosphorylation sites.
  Evidence (PMID 11152499; Homo sapiens): We previously identified four autophosphorylated amino acids and elucidated their participation in pkr activation.Replacement Of all four of these residues in pkr with alanines did not dramatically affect kinase activity in vitro or in yeast saccharomyces cerevisiae.However, when coupled with mutations of serine 242 and threonines 255 and 258 in the central region, these mutations increased pkr protein expression in mammalian cells, consistent with diminished kinase activity.
36. EIF2AK2 up-regulates the activity of EIF2AK2 by phosphorylation at Tyr101 (EGLSMGNyIGLINRI), Tyr293 (HRIDGKTyVIKRVKY), Tyr162 (QLAAKLAyLQILSEE), Thr446 (LKNDGKRtRSKGTLR), Thr451 (KRTRSKGtLRYMSPE).
  Evidence (PMID 16373505; in vitro): PKR autophosphorylates on Y101, Y162, and Y293 in vitro. Site-specific tyrosine phosphorylation is essential for efficient dsRNA-binding, dimerization, kinase activation and eIF2alpha phosphorylation of PKR.
  Evidence (PMID 11337501; Saccharomyces cerevisiae): Trans-autophosphorylation of Thr-446 and Thr-451 by the two kinase moieties in a PKR dimer. autophosphorylation in the activation loop would promote proper alignment of key catalytic residues, or the correct orientation of the two lobes of the PKR kinase domain, required for substrate binding or phosphoryl transfer
  Evidence (PMID 16373505; Homo sapiens, HT-1080 cell): PKR autophosphorylates on Y101, Y162, and Y293. The introduction of the Y293F mutation causes significant defects in PKR autophosphorylation and eIF2α phosphorylation, providing evidence for a critical function of this phosphorylated residue.
  Evidence (PMID 11337501; Homo sapiens, HeLa cell): Taken together, our findings support the idea that binding of pkr to dsrna increases autophosphorylation in the activation loop of the kinase domain (fig. 9). Because dsrna binding promotes dimerization, this would facilitate trans-autophosphorylation of thr-446 and thr-451 by the two kinase moieties in a pkr dimer
  Evidence (PMID 16373505; Homo sapiens, HT-1080 cell): PKR autophosphorylates on Y101, Y162, and Y293. unctional characterization of Y101F and Y162F mutants revealed that phosphorylation at these sites is needed for efficient dsRNA binding and kinase dimerization and activation.
37. EIF2AK2 destabilizes NFKBIA by phosphorylation at Ser32 (LLDDRHDsGLDSMKD).
  Evidence (PMID 10723127): As described for other stimuli, following pIC treatment, PKR phosphorylates the NF-kappa B inhibitor I kappa B alpha at serine 32 before degradation.
38. EIF2AK2 down-regulates EIF2S1 by phosphorylation at Ser52 (MILLSELsRRRIRSI).
  Evidence (PMID 16179259; Homo sapiens): The antiviral protein kinase pkr inhibits protein synthesis by phosphorylating the translation initiation factor eif2alpha on ser51the protein kinases pkr, hri, perk, and gcn2 specifically phosphorylate ser51 on the _ subunit of the translation initiation factor eif2, a gtp binding protein that delivers the initiator methionyl-trna to the small ribosomal subunit in the first step of translation initiation. Phosphorylation of eif2_ converts eif2 from a substrate to an inhibitor of its gdp-gtp exchange factor eif2b, thereby blocking protein synthesis
39. EIF2AK2 up-regulates Immune_response (phenotype) (indirect).
  Evidence (PMID 27712625; Homo sapiens): The activated kinases then phosphorylate the signal transducers and transcription factors STAT1 and STAT2, which form a complex with IRF9 (ISGF3) that enters the nucleus to transactivate promoters of an antiviral gene expression program. Genes that are specifically upregulated by IFNs are collectively called ISGs (IFN-stimulated genes). The kinase PKR is an ISG product acting as a signaling PRR on one hand (see earlier), but its main function in antiviral defense is the inhibition of protein synthesis.PKR has a broad antiviral spectrum.
40. EIF2AK2 down-regulates the activity of EIF2S1 by phosphorylation.
  Evidence (PMID 31226023; Homo sapiens): Besides PERK, eIF2α can also be phosphorylated by three other kinases: heme-regulated inhibitor kinase (HRI), general control nonderepressible 2 (GCN2), and PKR. PKR is an interferon-stimulated gene (ISG) activated by binding of double-stranded RNA (dsRNA), a common intermediate during the replication of DNA and RNA viruses. Together, these four eIF2α kinases and their convergent downstream signaling pathways are known as the integrated stress response (ISR)
41. NFKBIA (NF-kappa-B inhibitor alpha) down-regulates the activity of NfKb-p65/p50 (complex) by binding.
  Evidence (PMID 9914500; Homo sapiens): In nonstimulated cells, nf-kappab is present in the cytosol where it is complexed to its inhibitor ikappab however, we found that only one of the activities, namely the ikk1/2 complex, exists as a pre-assembled kinase-substrate complex in which the ikks are directly or indirectly associated with several nf-kappab-related and ikappab-related proteins: rela, relb, crel, p100, p105, ikappa balpha, ikappa bbeta and ikappa bepsilon.
  Evidence (PMID 1340770; Homo sapiens): Nf-kappa b is an inducible transcription factor comprised of a 50-kd (p50) and a 65-kd (p65) subunit. Induction of nf-kappa b activity, which is a critical event in many signal transduction pathways, involves release from a cytoplasmic inhibitory protein, i kappa b, followed by translocation of the active transcription factor complex into the nucleus. we demonstrate by in vitro and in vivo methods that the recently cloned i kappa b/mad-3 interacts with both the p50 and p65 subunits of nf-kappa b
42. PPP2CA (Serine/threonine-protein phosphatase 2A catalytic subunit alpha isoform) down-regulates EIF4E by dephosphorylation at Ser209 (DTATKSGsTTKNRFV).
  Evidence (PMID 20927323; Homo sapiens): A recent study using genetically engineered mouse models has clearly shown that mnk-mediated eif4e phosphorylation is absolutely required for eif4e's oncogenic action. Taken together, we conclude that pp2a negatively regulates eif4e phosphorylation and eif4f complex assembly through dephosphorylation of mnk and eif4e, thus suggesting a novel mechanism by which pp2a exerts its tumor-suppressive function.
43. PPP2CA down-regulates the activity of IRF3 by dephosphorylation.
  Evidence (PMID 24726876; Homo sapiens): RACK1 Negatively Regulates the Type I IFN pathway. Here we report that IRF3 is deactivated via dephosphorylation mediated by the serine and threonine phosphatase PP2A and its adaptor protein RACK1. The PP2A-RACK1 complex negatively regulated the IRF3 pathway after LPS or poly(I:C) stimulation or Sendai virus (SeV) infection.
44. PPP2CA down-regulates NfKb-p65/p50 (complex) by dephosphorylation.
  Evidence (PMID 11591705; Homo sapiens, melanoma cell): Rela was dephosphorylated by a purified pp2a core enzyme, a heterodimer formed by the catalytic subunit of pp2a (pp2ac) and pr65, in a concentration-dependent manner.These data suggest that the constitutive activation of rela in melanoma cells could be due, at least in part, to the deficiency of pp2a, which exhibits decreased dephosphorylation of nf-kappa b/rela.
45. G3BP1 (Ras GTPase-activating protein-binding protein 1) up-regulates the quantity of DDX58 (indirect).
  Evidence (PMID 31827077; Homo sapiens): We further identified that G3BP1 is able to interact with RIG-I and boost its expression. RIG-I expression could be stabilized by G3BP1 via antagonizing RNF125-mediated RIG-I degradation. Secondly, we demonstrated that G3BP1 potentiates the self-association and auto-ubiquitination of RNF125. Hence, it is more likely that G3BP1 first promotes RNF125 degradation by enhancing self-association and auto-ubiquitination of RNF125, and then RIG-I degradation mediated by RNF125 is alleviated
46. G3BP1 up-regulates the activity of EIF2AK2 by binding.
  Evidence (PMID 25520508; Homo sapiens): We show that G3BP1 can activate effectors of the innate immune transcriptional program, culminating in enhanced expression of a set of cytokines. We demonstrate that a subset of PKR is recruited to SGs, that close-proximity interactions between G3BP1 and PKR complexes increase in response to stress and PKR activation, that once activated PKR no longer associates with SGs, and that the PXXP domain of G3BP1 is essential for PKR recruitment to SGs and PKR activation in cells. Together, these findings suggest that G3BP1 plays an important role in the recruitment of PKR to SGs and suggest that activation of PKR can take place at the SG.
  Evidence (PMID 25784705; Homo sapiens, U2-OS cell, HeLa cell): PKR directly interacts with G3BP1 through the NTF2-like and PXXP domains of G3BP1. The recruitment of inactive PKR to SGs through this interaction correlates with its activation
47. G3BP1 down-regulates the activity of DDX58 by binding.
  Evidence (PMID 30804210; Homo sapiens, HEK-293T cell): G3BP1 binds RIG-I and that this interaction involves the C-terminal RGG domain of G3BP1, G3BP1 significantly enhances RIG-I-induced ifn-b mRNA synthesis.
48. G3BP1 up-regulates Stress_granules (phenotype) (indirect).
  Evidence (PMID 23279204; Homo sapiens, HEK-293T cell): G3BP1 and G3BP2 form homo‐ and hetero‐multimers to induce SGs
  Evidence (PMID 25520508; Homo sapiens): Ras-GTPase-activating protein (SH3 domain) binding protein 1 (G3BP1) is a stress granule-resident protein that nucleates stress granule assembly and is also inactivated or coopted by many viruses to promote productive infection
49. G3BP1 up-regulates the activity of G3BP2 by binding.
  Evidence (PMID 23279204; Homo sapiens, HEK-293 cell): Ras-GTPase-activating protein SH3 domain-binding protein 1 (G3BP1) is a component of SGs that initiates the assembly of SGs by forming a multimer. In this study, we examined the role of G3BP2, a close relative of G3BP1, in SG formation. Although single knockdown of either G3BP1 or G3BP2 in 293T cells partially reduced the number of SG-positive cells induced by arsenite, the knockdowns of both genes significantly reduced the number. G3BP2 formed a homo-multimer and a hetero-multimer with G3BP1. Moreover, like G3BP1, the overexpression of G3BP2 induced SGs even without stress stimuli.
50. EIF4EBP1 (Eukaryotic translation initiation factor 4E-binding protein 1) down-regulates the activity of EIF4E by binding.
  Evidence (PMID 23584478; Homo sapiens): The rate-limiting factor for translation is eukaryotic translation initiation factor 4E (eIF4E), which is negatively regulated by eIF4E-binding protein 1 (4E-BP1).
51. IRF3 (Interferon regulatory factor 3) up-regulates Immune_response (phenotype) (indirect).
  Evidence (PMID 12692549; Homo sapiens): The transcription factors interferon regulatory factor 3 (IRF3) and NF-B are required for the expression of many genes involved in the innate immune response.
52. MAVS (Mitochondrial antiviral-signaling protein) up-regulates the activity of IRF3 by binding.
  Evidence (PMID 25636800; Homo sapiens): Phosphorylated MAVS and STING then bind to a positively charged surface of interferon regulatory factor 3 (IRF3) and thereby recruit IRF3 for its phosphorylation and activation by TBK1.
53. LARP4B (La-related protein 4B) up-regulates the activity of PABPC1 by binding.
  Evidence (PMID 20573744; Homo sapiens): Here we show that LARP4B is a cytoplasmic protein that co-sediments with polysomes and accumulates upon stress induction in stress granules. Biochemical studies further show that the protein interacts with two key factors of the translational machinery, namely, the cytoplasmic poly(A) binding protein (PABPC1) and the receptor for activated C Kinase (RACK1). The biochemical and functional data of LARP4B presented in this study suggest a possible mode of action of LARP4B in translation. Assuming that LARP4B interacts with mRNA-associated PABPC1 and RACK1 simultaneously, it may form a bridge between the 3′ end of mRNAs and the initiating ribosome. This process would lead to mRNA circularization, possibly in an analogous way as it has been described for PABPC1 and eIF4G, the scaffold protein of the cap-binding complex.
54. LARP4B up-regulates Stress_granules (phenotype) (indirect).
  Evidence (PMID 20573744; Homo sapiens): Here we show that LARP4B is a cytoplasmic protein that co-sediments with polysomes and accumulates upon stress induction in stress granules.
55. LARP4B up-regulates Protein_synthesis (phenotype) (indirect).
  Evidence (PMID 20573744; Homo sapiens): Our data suggest LARP4B to act as a general stimulatory factor of translation, associated in poly(A)-mRNA-bound mRNP complexes. Under physiological conditions, LARP4B co-sedimented with polysomes in cellular extracts, suggesting a role in translation. In agreement with this notion, overexpression of LARP4B stimulated protein synthesis, whereas knockdown of the factor by RNA interference impaired translation of a large number of cellular mRNAs.
56. NfKb-p65/p50 (complex: NFKB1, RELA) down-regulates Apoptosis (phenotype) (indirect).
  Evidence (PMID 22021368; Homo sapiens): Once genetic mutation of AML1 occurs in hematopoietic cells, aberrant activation of NF-κB signaling exerts antiapoptotic and proliferation-promoting effects via activation of BCL-XL or JUNB.
57. NfKb-p65/p50 (complex) up-regulates Immune_response (phenotype) (indirect).
  Evidence (PMID 12692549; Homo sapiens): The transcription factors interferon regulatory factor 3 (IRF3) and NF-B are required for the expression of many genes involved in the innate immune response.
58. 40S cytosolic small ribosomal subunit (complex: RPS17, RPSA, RPS2, RPS4Y1, RPS3, RPS12, RPS19, RPS27, RPS9, RPS5, RPS10, RPS20, RPS3A, RPS7, RPS8, RPS15A, RPS16, RPS14, RPS23, RPS18, RPS29, RPS13, RPS11, RPS4X, RPS6, RPS15, RPS24, RPS25, RPS26, RPS28, FAU, RPS27A, RPS21, RPS27L, RPS4Y2) up-regulates Protein_synthesis (phenotype) (indirect).
  Evidence (PMID 25901680): Ribosomes are translational machineries that catalyse protein synthesis.
59. EIF2S1 (Eukaryotic translation initiation factor 2 subunit 1) up-regulates Protein_synthesis (phenotype) (indirect).
  Evidence (PMID 31226023; Homo sapiens): Activated PERK phosphorylates the α subunit of eukaryotic initiation factor 2 (eIF2α), which inhibits the conversion of inactive GDP-bound eIF2α back to the active GTP-bound form, thereby suppressing translation initiation.The resulting global attenuation of protein synthesis reduces the ER protein influx and allows the ER to reprogram for preferential expression of UPR genes.
  Evidence (PMID 11381086; Homo sapiens): Translation initiation is inhibited in cells exposed to different stressful conditions. The phosphorylation of the α subunit of eukaryotic translation initiation factor 2 (eIF2α) plays an important role in this stereotyped response, and is mediated by distinct kinases that are activated by specific stress signals. When phosphorylated on serine 51, eIF2α binds to and inhibits the guanine nucleotide exchange factor, eIF2B. The latter is required for the formation of the eukaryotic translational preinitiation complexes, and its sequestration in an inactive complex with phosphorylated eIF2α inhibits the initiation step of protein synthesis.
60. PABPC1 (Polyadenylate-binding protein 1) up-regulates the activity of EIF4E by binding.
  Evidence (PMID 30209168; Homo sapiens): The binding of PABP to mRNA poly(A) tails is followed by interactions with eukaryotic initiation factor (eIF4G) and other translation factors, including eIF4E, to constitute a translation initiation complex, which mediates cellular mRNA circularization and enhances cap-dependent translation by facilitating ribosome recycling
61. G3BP2 (Ras GTPase-activating protein-binding protein 2) up-regulates the activity of G3BP1 by binding.
  Evidence (PMID 23279204; Homo sapiens, HEK-293 cell): Ras-GTPase-activating protein SH3 domain-binding protein 1 (G3BP1) is a component of SGs that initiates the assembly of SGs by forming a multimer. In this study, we examined the role of G3BP2, a close relative of G3BP1, in SG formation. Although single knockdown of either G3BP1 or G3BP2 in 293T cells partially reduced the number of SG-positive cells induced by arsenite, the knockdowns of both genes significantly reduced the number. G3BP2 formed a homo-multimer and a hetero-multimer with G3BP1. Moreover, like G3BP1, the overexpression of G3BP2 induced SGs even without stress stimuli.
62. G3BP2 down-regulates the activity of NFKBIA by relocalization.
  Evidence (PMID 10969074; Homo sapiens, HeLa cell): IkappaBalpha interacts with G3BP2 both in vivo and in vitrothrough the IkappaBalpha CRS. Overexpression of G3BP2 directly promotes retention of IkappaBalpha in the cytoplasm.
63. G3BP2 up-regulates Stress_granules (phenotype) (indirect).
  Evidence (PMID 23279204; Homo sapiens): G3BP1 and G3BP2 form homo‐ and hetero‐multimers to induce SGs
  Evidence (PMID 23279204; Homo sapiens, HEK-293 cell): Ras-GTPase-activating protein SH3 domain-binding protein 1 (G3BP1) is a component of SGs that initiates the assembly of SGs by forming a multimer. In this study, we examined the role of G3BP2, a close relative of G3BP1, in SG formation. Although single knockdown of either G3BP1 or G3BP2 in 293T cells partially reduced the number of SG-positive cells induced by arsenite, the knockdowns of both genes significantly reduced the number. G3BP2 formed a homo-multimer and a hetero-multimer with G3BP1. Moreover, like G3BP1, the overexpression of G3BP2 induced SGs even without stress stimuli.
64. Stress_granules (phenotype) down-regulates Apoptosis (phenotype) (indirect).
  Evidence (PMID 27920254; Homo sapiens): Stress granules (SGs) are large macromolecular aggregates that contain translation initiation complexes and mRNAs. Stress granule formation coincides with translational repression, and stress granules actively signal to mediate cell fate decisions by signaling to the translation apparatus to (i) maintain translational repression, (ii) mount various transcriptional responses, including innate immunity, and (iii) repress apoptosis.
65. Stress_granules (phenotype) down-regulates Protein_synthesis (phenotype) (indirect).
  Evidence (PMID 27920254; Homo sapiens): Stress granules (SGs) are large macromolecular aggregates that contain translation initiation complexes and mRNAs. Stress granule formation coincides with translational repression, and stress granules actively signal to mediate cell fate decisions by signaling to the translation apparatus to (i) maintain translational repression, (ii) mount various transcriptional responses, including innate immunity, and (iii) repress apoptosis.
66. Stress_granules (phenotype) up-regulates Immune_response (phenotype) (indirect).
  Evidence (PMID 27920254; Homo sapiens): Stress granules (SGs) are large macromolecular aggregates that contain translation initiation complexes and mRNAs. Stress granule formation coincides with translational repression, and stress granules actively signal to mediate cell fate decisions by signaling to the translation apparatus to (i) maintain translational repression, (ii) mount various transcriptional responses, including innate immunity, and (iii) repress apoptosis.

Genes: 3b, 6, 8a, 8b, 9b, CSNK2A1, EIF2AK2, EIF2S1, EIF4E, EIF4EBP1, FAU, G3BP1, G3BP2, IRF3, LARP4B, M, MAVS, N, NFKB1, NFKBIA, PABPC1, PPP2CA, RACK1, RELA, RIGI, RPS10, RPS11, RPS12, RPS13, RPS14, RPS15, RPS15A, RPS16, RPS17, RPS18, RPS19, RPS2, RPS20, RPS21, RPS23, RPS24, RPS25, RPS26, RPS27, RPS27A, RPS27L, RPS28, RPS29, RPS3, RPS3A, RPS4X, RPS4Y1, RPS4Y2, RPS5, RPS6, RPS7, RPS8, RPS9, RPSA, rep